A pathway in Rattus norvegicus.

How the pathway is wired (the order is not curated; it follows the arrows of the diagram):
1. Phenobarbital leads to Mdm2 (PMID 17000718)
2. Mdm2 inhibits Tp53
3. Tp53 leads to Mdm2
4. Tp53 leads to Tp53 (inhibited by Parp1; PMID 9565608, 9918821)
5. Tp53 -> (p21 (Kras), Scotin (Shisa5), Ei24, Bax, Gtse1, Sfn, Zmat3, Igfbp3, Reprimo (Rprm), Noxa (Pmaip1), Gadd45 (Gadd45g), Puma (Bbc3), Perp, Fas, Siah (Siah1)) (transcription/translation)
6. DNA-damage leads to Tp53 (PMID 9918821)
7. DNA-damage leads to Parp1 (PMID 9565608)
8. Dexamethazone inhibits Parp1 (PMID 9918821)
9. Bax leads to Cytochrome C1 (dashed line)
10. Cytochrome C1 leads to Casp9
11. Casp9 leads to Casp3
12. Casp3 leads to [Apoptosis] (dashed line)
13. p21 (Kras) inhibits (Cyclin D (Ccnd3), Cdk4)
14. p21 (Kras) inhibits (Cdk2, Cyclin E (Ccne1))
15. (Cyclin D (Ccnd3), Cdk4) leads to G1 arrest (dashed line)
16. G1 arrest leads to [Cell cycle arrest] (dashed line)
17. (Cdk2, Cyclin E (Ccne1)) leads to G1 arrest (dashed line)
18. Sfn inhibits (Cdc2 (Cdk1), Cyclin B3 (Ccnb3))
19. (Cdc2 (Cdk1), Cyclin B3 (Ccnb3)) leads to G2 arrest (dashed line)
20. G2 arrest leads to [Cell cycle arrest] (dashed line)
21. Gadd45 (Gadd45g) inhibits (Cdc2 (Cdk1), Cyclin B3 (Ccnb3))
22. Fas leads to Casp8 (dashed line)
23. Casp8 leads to Bid
24. Casp8 leads to Casp3
25. Bid leads to Cytochrome C1 (dashed line)
26. Ei24 leads to ROS
27. ROS leads to Cytochrome C1 (dashed line)
28. Perp leads to Cytochrome C1 (dashed line)
29. Igfbp3 inhibits Igf1
30. Igf1 leads to [Apoptosis] (dashed line)
31. Apaf 1 (Apaf1) leads to Casp9

Members (30): Kras, Casp3, Shisa5, Ei24, Bax, Ccnd3, Mdm2, Gtse1, Casp9, Bid, Cdk4, Sfn, Casp8, Igf1, Cdk2, Zmat3, Igfbp3, Rprm, Apaf1, Tp53, Cdk1, Parp1, Ccnb3, Pmaip1, Gadd45g, Bbc3, Perp, Fas, Siah1, Ccne1

Compounds: Dexamethazone (HMDB0015364), Phenobarbital (HMDB0015305), Cytochrome C1 (CHEBI:4067)

This is the pathway: p53 signal pathway
Organism: Rattus norvegicus. WikiPathways WP656.
Classified as: p53-independent G1/S DNA damage checkpoint pathway

We've used the following pathway as a reference: http://www.genome.jp/dbget-bin/show_pathway?rno04115+58918

Linked pathways: Cell cycle arrest; Apoptosis
Diagram labels: Genes
References:
- Simbulan-Rosenthal CM et al. (1998) Prolongation of the p53 response to DNA strand breaks in cells depleted of PARP by antisense RNA expression. Biochem Biophys Res Commun. PMID 9918821
- Nelson DM et al. (2006) p53-independent induction of rat hepatic Mdm2 following administration of phenobarbital and pregnenolone 16alpha-carbonitrile. Toxicol Sci. PMID 17000718
- Malanga M et al. (1998) Poly(ADP-ribose) binds to specific domains of p53 and alters its DNA binding functions. J Biol Chem. PMID 9565608